MNXR200139: reaction in the MetaNetX namespace

Reaction: Erinacine T = erinacine B + H2O
Mass and charge balanced.

The same reaction in each source database:
- MetaCyc RXN-23581: erinacine B + H2O => erinacine T
